RER1: innate immunity interactions
Curated in InnateDB. Organism: Homo sapiens.

RNF2 (RING1B) physically associates with RER1 (physical association). coimmunoprecipitation, epithelial cell, prostate gland, PMID 24457600